Automatic matches of the figure's words to Homo sapiens gene names (unchecked): SMAD4, SMAD2, SMAD3, SMAD7

Caption: TGF-β signaling pathway in gene expression regulation. Upon TGF-β ligand binding, TGF-β receptor is activated. Then it phosphorylates SMAD2 and SMAD3 (receptor-regulated SMADs). These R-SMADs form a complex with SMAD4 (common mediator SMAD), which translocates to the nucleus to regulate the transcription of target genes. SMAD7 acts as a negative feedback regulator by inhibiting this pathway. Parts of the figure were drawn using Servier Medical Art, licensed under a Creative Commons Attribution 3.0 Unported License
Paper: Rectal Cancer: Exploring Predictive Biomarkers Through Molecular Pathways Involved in Carcinogenesis. Sheila Martins, et al. Biology (Basel). 2024 Dec;13(12). PMC11673418, F9
Pathway figure: TGFB signaling pathway in gene expression regulation
